MiR-146b function in IEC-6 cells mediating TGFB signaling
Growth factor TGF-β induces intestinal epithelial cell (IEC-6) differentiation: miR-146b as a regulatory component in the negative feedback loop. Yalin Liao, et al. Genes Nutr. 2013 Jan;8(1):69-78. PMC3534992, F7

Schematic illustration of miR-146b function in IEC-6 cells mediating TGF-β signaling. It is known that the stimulatory Smad2/3 form complex with Smad4 as an immediate consequence of TGF-β stimuli; up-regulation of miR-146b (involving ERK1/2 activation) directly causes the abundance of SIAH2 functional protein to decrease, which releases of the inhibitory Smad7 to negatively regulate the activities of stimulatory Smads, thus maintaining the homeostasis of TGF-β signaling pathway

Text mining of the figure suggests these Homo sapiens genes: SMAD4, SMAD2, SMAD3, SIAH2, SMAD7
